Target: CXCR3
Class: G protein-coupled receptor
Family: Chemokine receptors
Genes: human CXCR3; mouse Cxcr3; rat Cxcr3

Ligands:
- Endogenous: CCL13 [CCL13] (agonist, full agonist; pKi 7.2; human; PMID 9660793)
- Endogenous: CCL19 [CCL19] (agonist, full agonist; pKi 5.9; human; PMID 9660793)
- Endogenous: CCL20 [CCL20] (agonist, full agonist; pKi 6.8; human; PMID 9660793)
- Endogenous: CCL5 [CCL5] (agonist, full agonist; pKi 6.4; human; PMID 9660793)
- Endogenous: CXCL10 [CXCL10] (agonist, full agonist, selective; pKi 7.8-9.8; human; PMID 9660793, 15761110)
- Endogenous: CXCL11 [CXCL11] (agonist, full agonist, selective; pKi 10.4-10.5; human; PMID 15761110)
- Endogenous: CXCL12α [CXCL12] (agonist, full agonist, selective; pKi 6.4; human; PMID 9660793)
- Endogenous: CXCL9 [CXCL9] (agonist, full agonist, selective; pKi 7.3-8.3; human; PMID 9660793, 15761110)
- Endogenous: CCL11 [CCL11] (antagonist, selective; pKi 7.2; human; PMID 9660793)
- Endogenous: CCL7 [CCL7] (antagonist, selective; pKi 6.6; human; PMID 9660793)
- [125I]CXCL10 (human) (agonist, full agonist; human)
- [125I]CXCL11 (human) (agonist, full agonist; human)
- ACT-660602 (antagonist; pIC50 8.6; human; PMID 35947786)
- ACT-777991 (antagonist; pIC50 8.5; human; PMID 36883854)
- ACT-777991 (antagonist; pKd 8.3; human; PMID 36883854)
- AMG487 (antagonist; pIC50 8.1; human; PMID 17448658)
- NBI-74330 (antagonist; pKi 8.3-8.8; human; PMID 15761110)
- dioscin (antagonist; pIC50 6.3; human; PMID 15789559)
- duramycin (antagonist; pIC50 7.0; human; PMID 15789559)
- hypoglaucin A (antagonist; pIC50 5.7; human; PMID 15789559)
- kallstroemin D (antagonist; pIC50 5.5; human; PMID 15789559)